Il20rb (MGI:MGI:2143266)
GO-CAM causal activity model. Organism: Mus musculus.

Annotated activities:
- Il20rb has interleukin-20 binding; input Il20 [physical interaction: PMID 21844205]
- Il20rb acts causally upstream of or within homeostasis of number of cells within a tissue (acts on population of CD8-positive, alpha-beta T cell) [mutant phenotype: PMID 19124723]
- Il20rb acts causally upstream of or within homeostasis of number of cells within a tissue (acts on population of CD4-positive helper T cell) [mutant phenotype: PMID 19124723]
- Il20rb acts causally upstream of or within negative regulation of interleukin-2 production [mutant phenotype: PMID 19124723]
- Il20rb acts causally upstream of or within negative regulation of T cell proliferation [mutant phenotype: PMID 19124723]
- Il20rb acts causally upstream of or within positive regulation of interleukin-10 production [mutant phenotype: PMID 19124723]
- Il20rb acts causally upstream of or within immune response-inhibiting signal transduction (occurs in T cell) [mutant phenotype: PMID 19124723]
- Il20rb acts causally upstream of or within positive regulation of interleukin-4 production [mutant phenotype: PMID 19124723]
- Il20rb acts causally upstream of or within inflammatory response to antigenic stimulus [mutant phenotype: PMID 19124723]
- Il20rb acts causally upstream of or within homeostasis of number of cells within a tissue (acts on population of cytotoxic T cell) [mutant phenotype: PMID 19124723]
- Il20rb acts causally upstream of or within negative regulation of type II interferon production [mutant phenotype: PMID 19124723]
- Il20rb acts causally upstream of or within negative regulation of type IV hypersensitivity [mutant phenotype: PMID 19124723]
- Il20rb acts causally upstream of or within regulation of T cell activation [mutant phenotype: PMID 19124723]